Organism: Homo sapiens

Complexes listed under this subunit:
1. [this subunit] x2 [PDB; PDB:4goy, PDB:9fn6, PDB:1dfc, PDB:3p53, PDB:7zau, PDB:6i0z, PDB:6b0t, PDB:3llp]

Subunit: FSCN1